Ubiquinone biosynthesis in Clavispora lusitaniae (strain ATCC 42720) (Yeast) (Candida lusitaniae)

Class: Cofactor biosynthesis

Member: Ubiquinone biosynthesis protein COQ4, mitochondrial, gene COQ4, UniProt C4Y5Y7, EC 4.1.1.130
  a 4-hydroxy-3-methoxy-5-(all-trans-polyprenyl)benzoate + H(+) = a 2-methoxy-6-(all-trans-polyprenyl)phenol + CO2 [RHEA:81179]
  Cofactors: Zn(2+)
  Location: Mitochondrion inner membrane; Peripheral membrane protein; Matrix side
  Evidence for the pathway: by sequence model
